Curated chemical-gene interactions, Comparative Toxicogenomics Database
Organism: Homo sapiens

Interactions in context:
- 3-(2-ethylphenoxy)-1-(1,2,3,4-tetrahydronaphth-1-ylamino)-2-propanol oxalate inhibits the reaction [[the compound binds to and results in increased activity of ADRB3 protein] which results in increased abundance of Cyclic AMP] (PMID 10952688)
- the compound binds to and results in increased activity of ADRB3 protein (PMID 10952688)
- [the compound binds to and results in increased activity of ADRB3 protein] which results in increased abundance of Cyclic AMP (PMID 10952688)

Compound: SR 59119A (MeSH C114930)
